Fatty acid desaturation (even-chain) in Homo sapiens
Subsystem of Human-GEM, a genome-scale metabolic model of Homo sapiens. It holds 12 reactions and 4 genes.

- H+ + myristoyl-CoA + NADPH + O2 -> (9E)-tetradecenoyl-CoA + 2 H2O + NADP+ in the cytosol. stearoyl-CoA 9-desaturase (myristoyl-CoA to (9E)-tetradecenoyl-CoA) (EC 1.14.19.1), encoded by SCD or SCD5.
- H+ + myristoyl-CoA + NADPH + O2 -> (7Z)-tetradecenoyl-CoA + 2 H2O + NADP+ in the cytosol. stearoyl-CoA 9-desaturase (myristoyl-CoA to (7Z)-tetradecenoyl-CoA) (EC 1.14.19.1), encoded by SCD or SCD5.
- H+ + myristoyl-CoA + NADPH + O2 -> 5-tetradecenoyl-CoA + 2 H2O + NADP+ in the cytosol. stearoyl-CoA 9-desaturase (myristoyl-CoA to 5-tetradecenoyl-CoA) (EC 1.14.19.1), encoded by SCD or SCD5.
- H+ + NADPH + O2 + palmitoyl-CoA -> 2 H2O + NADP+ + palmitoleoyl-CoA in the cytosol. stearoyl-CoA 9-desaturase (palmitoyl-CoA to palmitoleoyl-CoA) (EC 1.14.19.1), encoded by SCD or SCD5.
- H+ + NADPH + O2 + palmitoyl-CoA -> 7-hexadecenoyl-CoA + 2 H2O + NADP+ in the cytosol. stearoyl-CoA 9-desaturase (palmitoyl-CoA to 7-hexadecenoyl-CoA) (EC 1.14.19.1), encoded by SCD or SCD5.
- H+ + NADPH + O2 + stearoyl-CoA -> (13Z)-octadecenoyl-CoA + 2 H2O + NADP+ in the cytosol. stearoyl-CoA 9-desaturase to (13Z)-octadecenoyl-CoA (EC 1.14.19.1), encoded by SCD or SCD5.
- H+ + NADPH + O2 + stearoyl-CoA -> cis-vaccenoyl-CoA + 2 H2O + NADP+ in the cytosol. stearoyl-CoA 9-desaturase to cis-vaccenoyl-CoA (EC 1.14.19.1), encoded by SCD or SCD5.
- H+ + NADPH + O2 + stearoyl-CoA -> 2 H2O + NADP+ + oleoyl-CoA in the cytosol. stearoyl-CoA 9-desaturase to oleoyl-CoA (EC 1.14.19.1), encoded by SCD or SCD5.
- H+ + NADPH + O2 + oleoyl-CoA -> (6Z,9Z)-octadecadienoyl-CoA + 2 H2O + NADP+ in the cytosol. fatty acid desaturase (oleoyl-CoA) (EC 1.14.19.-), encoded by FADS2.
- H+ + NADPH + O2 + stearoyl-CoA -> (9E)-octadecenoyl-CoA + 2 H2O + NADP+ in the cytosol. stearoyl-CoA 9-desaturase to (9E)-octadecenoyl-CoA (EC 1.14.19.1), encoded by SCD or SCD5.
- H+ + NADPH + O2 + stearoyl-CoA -> (7Z)-octadecenoyl-CoA + 2 H2O + NADP+ in the cytosol. stearoyl-CoA 9-desaturase to (7Z)-octadecenoyl-CoA (EC 1.14.19.1), encoded by SCD or SCD5.
- (8Z,11Z)-eicosadienoyl-CoA + H+ + NADPH + O2 -> (5Z,8Z,11Z)-eicosatrienoyl-CoA + 2 H2O + NADP+ in the cytosol. fatty acid desaturase ((8Z,11Z)-eicosadienoyl-CoA) (EC 1.14.19.-), encoded by FADS1.

Genes: SCD, SCD5, FADS2, FADS1